# 4-Amino-2,6-dinitrotoluene
KEGG compound C16394

## Properties
Formula: C7H7N3O4
Exact mass: 197.0437
Mol weight: 197.15

## Reactions
4-Hydroxylamino-2,6-dinitrotoluene + NADH + H+ <=> 4-Amino-2,6-dinitrotoluene + NAD+ + H2O (R08018, EC 1.7.1.-)
4-Hydroxylamino-2,6-dinitrotoluene + NADPH + H+ <=> 4-Amino-2,6-dinitrotoluene + NADP+ + H2O (R08019, EC 1.7.1.-)
4-Amino-2,6-dinitrotoluene + 3 NADH + 3 H+ <=> 2,4-Diamino-6-nitrotoluene + 3 NAD+ + 2 H2O (R08046, EC 1.7.1.-)
4-Amino-2,6-dinitrotoluene + 2 NADH + 2 H+ <=> 4-Amino-2-hydroxylamino-6-nitrotoluene + 2 NAD+ + H2O (R08047, EC 1.7.1.-)

## Pathways
Nitrotoluene degradation (map00633)
Microbial metabolism in diverse environments (map01120)

## Cross-references
CAS: 19406-51-0
PubChem: 47205692
ChEBI: 77424
J-GLOBAL: J489.741B
